EC 3.1.4.49: dolichylphosphate-mannose phosphodiesterase (BRENDA)

Protein in Gallus gallus: studied in [Tomita 1987]
Natural substrates and products in Gallus gallus: mannosylphosphodolichol + H2O -> D-mannose + dolichyl phosphate (enzyme may be capable of degrading Dol-P-Man in vivo) [Tomita 1987]
Substrates and products in Gallus gallus: mannosylphosphodolichol + H2O -> D-mannose + dolichyl phosphate (highly specific for Dol-P-Man) [Tomita 1987]; not: N-acetylglucosaminyldiphosphodolichol, glucosylphosphodolichol or mannose 1-phosphate, artificial substrates for acid phosphatase, acid phosphodiesterase, mannosidase or glucosidase [Tomita 1987]
Metals and ions in Gallus gallus: CaCl2 (greatly stimulates, optimum concentration: 2 mM) [Tomita 1987]; not activated by other divalent cations than Ca2+ [Tomita 1987]
Activators (+) in Gallus gallus: 2-mercaptoethanol (requirement, or other SH-reducing agents) [Tomita 1987]; Emulgen 909 (requirement, optimum concentration: 0.4% v/v) [Tomita 1987]; no requirement for any phospholipid [Tomita 1987]; SH-reducing agents (e.g. 2-mercaptoethanol, absolute requirement) [Tomita 1987]
Inhibitors (-) in Gallus gallus: bis(4-nitrophenyl)phosphate (1 mM, competitive inhibition) [Tomita 1987]; dolichol (0.1 mM, strong, competitive inhibition) [Tomita 1987]; dolichyl phosphate (0.1 mM, strong, competitive inhibition) [Tomita 1987]; not inhibited by D-mannose, mannose 1-phosphate, GDP, GMP, ADP, AMP, phosphate, diphosphate GDPmannose, UDP-N-acetylglucosamine, UDPglucose, UDPglucuronic acid, 4-nitrophenyl phosphate, 4-nitrophenyl-alpha-D-mannopyranoside, 4-nitrophenyl-beta-D-mannopyranoside, 4-nitrophenyl-alpha-D-glucopyranoside or 4-nitrophenyl-beta-D-glucopyranoside [Tomita 1987]
Ki in Gallus gallus: 0.0125 mM for dolichyl phosphate (pH 5.3, 37°C) [Tomita 1987]
KM in Gallus gallus: 0.00043 mM for Mannosylphosphodolichol (pH 5.3, 37°C) [Tomita 1987]
Specific activity in Gallus gallus: 0.000631 µmol/min/mg (pH 5.3, 37°C) [Tomita 1987]
Localisation in Gallus gallus: microsome (predominantly) [Tomita 1987]; mitochondrion [Tomita 1987]
Source tissue in Gallus gallus: liver [Tomita 1987]
pH optimum in Gallus gallus: 5.3 (acetate buffer) [Tomita 1987]
Temperature optimum in Gallus gallus: 37 °C (assay at) [Tomita 1987]
Stability in Gallus gallus: a heat-stable factor, precipitable by trichloroacetic acid, insoluble in lipid solvents, stabilizes, separation from this factor by ion-exchange chromatography inactivates irreversibly [Tomita 1987]
Storage in Gallus gallus: 0°C, in the presence of 2-mercaptoethanol and stabilizing factor, 1 month, stable [Tomita 1987]
Purification in Gallus gallus: partial, 57.9fold, solubilized with 1% v/v Emulgen 909 [Tomita 1987]

Protein in Rattus norvegicus: studied in [Tomita 1987]
Substrates and products in Rattus norvegicus: mannosylphosphodolichol + H2O -> D-mannose + dolichyl phosphate [Tomita 1987]
Specific activity in Rattus norvegicus: 0.00000011 µmol/min/mg (pH 6.3) [Tomita 1987]
Localisation in Rattus norvegicus: microsome [Tomita 1987]
Source tissue in Rattus norvegicus: liver [Tomita 1987]
pH optimum in Rattus norvegicus: 6.3 (assay at) [Tomita 1987]

References:
[Tomita 1987] Tomita, Y.; Motokawa, Y. Characterization and partial purification of a novel mannosylphosphodolichol phosphodiesterase from chicken liver microsomes (1987), Eur. J. Biochem., 170, 363-368.